# ferric-chelate reductase (NADPH)
EC 1.16.1.9
Class: Oxidoreductases > Oxidizing metal ions > With NAD+ or NADP+ as acceptor
Systematic name: Fe(II)-siderophore:NADP+ oxidoreductase
Also called: ferric chelate reductase (ambiguous); iron chelate reductase (ambiguous); NADPH:Fe3+-EDTA reductase; NADPH-dependent ferric reductase; yqjH (gene name); Fe(II):NADP+ oxidoreductase

## Reaction
* 2 Fe(II)-siderophore + NADP+ + H+ = 2 Fe(III)-siderophore + NADPH

## Reactions in KEGG
* 2 Fe2+ + NADP+ + H+ <=> 2 Fe3+ + NADPH (R09541)

## Substrates
* Fe(II)-siderophore; NADP+; H+

## Products
* Fe(III)-siderophore; NADPH

## Comment
* Contains FAD. The enzyme, which is widespread among bacteria, catalyses the reduction of ferric iron bound to a variety of iron chelators (siderophores), including ferric triscatecholates and ferric dicitrate, resulting in the release of ferrous iron. The enzyme from the bacterium Escherichia coli has the highest efficiency with the hydrolysed ferric enterobactin complex ferric N-(2,3-dihydroxybenzoyl)-L-serine [3]. cf. EC 1.16.1.7, ferric-chelate reductase (NADH) and EC 1.16.1.10, ferric-chelate reductase [NAD(P)H].

## Orthologs
* ferric-chelate reductase (NADPH) (yqjH, K07229): E. coli nfeF

## History
* EC 1.16.1.9 created 1992 as EC 1.6.99.13, transferred 2002 to EC 1.16.1.7, transferred 2011 to EC 1.16.1.9, modified 2012, modified 2014

## References
* Bamford VA et al. Preliminary X-ray diffraction analysis of YqjH from Escherichia coli: a putative  cytoplasmic ferri-siderophore reductase. Acta Crystallogr Sect F Struct Biol Cryst Commun 64:792-6 (2008) PMID:18765906
* Wang S et al. Fur and the novel regulator YqjI control transcription of the ferric reductase gene yqjH in Escherichia coli. J Bacteriol 193:563-74 (2011) PMID:21097627
* Miethke M et al. The siderophore-interacting protein YqjH acts as a ferric reductase in different iron assimilation pathways of Escherichia coli. Biochemistry 50:10951-64 (2011) PMID:22098718
